# phosphonoacetaldehyde hydrolase
KEGG ortholog K05306
Symbol: phnX
EC: 3.11.1.1

## Reactions catalysed
- Phosphonoacetaldehyde + H2O <=> Acetaldehyde + Orthophosphate (R00747)

## Pathways
- Phosphonate and phosphinate metabolism (map00440)
- Metabolic pathways (map01100)
- Microbial metabolism in diverse environments (map01120)

## Functional classification
- Enzymes > 3. Hydrolases > 3.11  Acting on carbon-phosphorus bonds > 3.11.1  Acting on carbon-phosphorus bonds (only sub-subclass identified to date) > 3.11.1.1  phosphonoacetaldehyde hydrolase

## Genes in model organisms
- Pseudomonas aeruginosa PAO1: phnX

## Cross-references
- GO: 0050194

## References
- Baker AS et al. Insights into the mechanism of catalysis by the P-C bond-cleaving enzyme phosphonoacetaldehyde hydrolase derived from gene sequence analysis and mutagenesis. Biochemistry 37:9305-15 (1998) PMID:9649311
